Caption: Schematic pathway of PACAP signaling cascades. PACAP exerts function via activation of three different G-protein coupled receptors: PAC1, VPAC1, and VPAC2. The PAC1 has a 100-fold selectivity for PACAP over VIP, contributing to its role as the main functional receptor of PACAP. Each PACAP receptor is coupled primarily to Gs or Gq, which stimulate AC and PLC activation. In the AC-involved signaling pathway, AC accelerates ATP conversion to cAMP, which then prompts PKA phosphorylation and activation of EPAC pathway. In contrast, activation of PLC boosts the PKC pathway, and the IP3 activation to increase the intracellular Ca2+. Both PLC and AC/cAMP signaling pathways are related to the PACAP function by mediating downstream targets, such as the MAPKs family and the PI3K/Akt pathway. These pathways further mediate cell proliferation, differentiation migration, and survival through several nuclear genes, such as CREB, NF-kB, JAK and cJun. Besides, these downstream signaling pathways also appear to be directly activated by PAC1 and are paralleled with PLC and AC/cAMP pathway in some cells.
Paper: Pituitary Adenylate Cyclase-Activating Polypeptide: A Promising Neuroprotective Peptide in Stroke. Yuanjian Fang, et al. Aging Dis. 2020 Dec;11(6):1496-1512. PMC7673855, F1
Pathway figure: Schematic pathway of PACAP signaling cascades
